An enzyme class
Reactions measured:
- Sucrose + Dextran <-> D-Fructose + Dextran
- n Sucrose <-> n H2O + Dextran

EC 2.4.1.125, sucrose---1,6-alpha-glucan 3(6)-alpha-glucosyltransferase (SABIO-RK enzyme)
Other names: sucrose:(1->6)-alpha-D-glucan 3(6)-alpha-D-glucosyltransferase; water-soluble-glucan synthase; GTF-S; sucrose-1,6-alpha-glucan 3(6)-alpha-glucosyltransferase; sucrose:1,6-alpha-D-glucan 3-alpha- and 6-alpha-glucosyltransferase; sucrose:1,6-, 1,3-alpha-D-glucan 3-alpha- and 6-alpha-D-glucosyltransferase; sucrose:1,6-alpha-D-glucan 3(6)-alpha-D-glucosyltransferase
Class: Transferases > Glycosyltransferases > Hexosyltransferases